# gamma-tubulin complex component 2
KEGG ortholog K16569
Symbol: TUBGCP2, GCP2

Diseases:
  Pachygyria, microcephaly, developmental delay, and dysmorphic facies, with or without seizures (H02606)

Functional classification:
  KEGG Orthology (KO) > Brite Hierarchies > Protein families: genetic information processing > Chromosome and associated proteins
  KEGG Orthology (KO) > Brite Hierarchies > Protein families: signaling and cellular processes > Cytoskeleton proteins
  KEGG Orthology (KO) > Brite Hierarchies > Protein families: signaling and cellular processes > Exosome
  Chromosome and associated proteins > Eukaryotic type > Centrosome formation proteins > Microtubules and associated factors > gamma-tubulin ring complex
  Cytoskeleton proteins > Eukaryotic cytoskeleton proteins > Microtubules > Tubulin-binding proteins > Gamma-tubulin complex components
  Exosome > Exosomal proteins > Exosomal proteins of haemopoietic cells  (B-cell, T-cell, DC-cell, reticulocyte, and mast cell)

Genes in model organisms:
  Homo sapiens (human): TUBGCP2
  Mus musculus (house mouse): Tubgcp2
  Drosophila melanogaster (fruit fly): Grip84
  Caenorhabditis elegans (nematode): gip-1
  Saccharomyces cerevisiae (budding yeast): SPC97
  Arabidopsis thaliana (thale cress): AT5G17410
  Rattus norvegicus (rat): Tubgcp2
  Danio rerio (zebrafish): tubgcp2
  Schizosaccharomyces pombe (fission yeast): alp4
  Oryza sativa japonica (Japanese rice): 4336312

References:
  Vardy L et al. The gamma-tubulin complex protein Alp4 provides a link between the metaphase checkpoint and cytokinesis in fission yeast. Genes Cells 7:365-73 (2002) doi:10.1046/j.1365-2443.2002.00530.x
